Organism: Homo sapiens
Category: Protein Pathway / Gene Regulatory; Kinase Signaling; Cellular Response

Steps:
1. Insulin receptor substrate 2 (IRS2) => Insulin receptor substrate 2 (IRS2) (the change is not specified); catalyst: Insulin receptor (INSR); EC 2.7.10.1; in Cytosol
2. Phosphatidylinositol 4,5-bisphosphate 3-kinase (PIK3CG, PIK3R6) + Insulin receptor substrate 2 (IRS2) + Insulin receptor substrate 1 (IRS1) => Phosphatidylinositol 4,5-bisphosphate 3-kinase complex (PIK3CG, PIK3R6, IRS2, IRS1); spontaneous; in Cytosol
3. GTPase HRas (HRAS) + Phosphatidylinositol 4,5-bisphosphate 3-kinase complex (PIK3CG, PIK3R6, IRS2, IRS1) => Activated Phosphatidylinositol 4,5-bisphosphate 3-kinase complex (PIK3CG, PIK3R6, HRAS, IRS2, IRS1); spontaneous; in Cytosol
4. SHC-transforming protein 1 (SHC1) => SHC-transforming protein 1 (SHC1) (the change is not specified); catalyst: Insulin receptor (INSR); EC 2.7.10.1; in Cytosol
5. SHC-transforming protein 1 (SHC1) + Growth factor receptor-bound protein 2 (GRB2) + Insulin receptor substrate 1 (IRS1) => GRB2-IRS-SHC complex (SHC1, GRB2, IRS1); spontaneous; in Cytosol
6. GRB2-IRS-SHC complex (SHC1, GRB2, IRS1) + Son of sevenless homolog 1 (SOS1) => GRB2-SOS-IRS-SHC complex (SHC1, GRB2, SOS1, IRS1); spontaneous; in Cytosol
7. GTPase HRas (HRAS) + Guanosine triphosphate => Guanosine diphosphate + GTPase HRas (HRAS); catalyst: GRB2-SOS-IRS-SHC complex (GRB2, IRS1, SOS1, SHC1); in Cell Membrane
8. GTPase HRas (HRAS) + RAF proto-oncogene serine/threonine-protein kinase (RAF1) => RAF proto-oncogene serine/threonine-protein kinase recruited by GTPase HRas (HRAS, RAF1); spontaneous; in Cell Membrane
9. Insulin receptor substrate 1 (IRS1) => Insulin receptor substrate 1 (IRS1) (the change is not specified); catalyst: Insulin receptor (INSR); EC 2.7.10.1; in Cytosol
10. RAC-alpha serine/threonine-protein kinase (AKT1) => RAC-alpha serine/threonine-protein kinase (AKT1) (the change is not specified); catalyst: 3-phosphoinositide-dependent protein kinase 1 (PDPK1); EC 2.7.11.1; in Cytosol
11. Mitogen-activated protein kinase 1 (MAPK1) => Mitogen-activated protein kinase 1 (MAPK1) (the change is not specified); catalyst: Dual specificity mitogen-activated protein kinase kinase 2 (MAP2K2); EC 2.7.12.2; in Cytosol
12. Mitogen-activated protein kinase 1 (MAPK1) => Mitogen-activated protein kinase 1 (MAPK1) (the change is not specified); catalyst: Dual specificity mitogen-activated protein kinase kinase 1 (MAP2K1); EC 2.7.12.2; in Cytosol
13. Dual specificity mitogen-activated protein kinase kinase 1 (MAP2K1) => Dual specificity mitogen-activated protein kinase kinase 1 (MAP2K1) (the change is not specified); catalyst: RAF proto-oncogene serine/threonine-protein kinase recruited by GTPase HRas (HRAS, RAF1); EC 2.7.11.1; in Cell Membrane
14. Dual specificity mitogen-activated protein kinase kinase 2 (MAP2K2) => Dual specificity mitogen-activated protein kinase kinase 2 (MAP2K2) (the change is not specified); catalyst: RAF proto-oncogene serine/threonine-protein kinase recruited by GTPase HRas (HRAS, RAF1); EC 2.7.11.1; in Cell Membrane
15. Forkhead box protein O1 (FOXO1) => Forkhead box protein O1 (FOXO1) (the change is not specified); in Mitochondrial Matrix
16. Transport: D-Glucose [Extracellular Space] => D-Glucose [Cytosol]; transporter: Solute carrier family 2, facilitated glucose transporter member 4 (SLC2A4)
17. PIP2(16:0/16:0) => PIP3(16:0/16:0); catalyst: Activated Phosphatidylinositol 4,5-bisphosphate 3-kinase complex (PIK3R6, PIK3CG, IRS1, HRAS, IRS2); in Cytoplasm

Regulation:
Mitogen-activated protein kinase 8 (MAPK8) inhibits (-) Insulin receptor (INSR)
RAC-alpha serine/threonine-protein kinase (AKT1) activates (+) Forkhead box protein O1 (FOXO1)
Activation (+): Insulin receptor activation by insulin; Insulin receptor (INSR) [Cell Membrane]; Insulin (INS) [Extracellular Space]
Activation (+): GLUT4 activation by AKT; Solute carrier family 2, facilitated glucose transporter member 4 (SLC2A4) [Cell Membrane]; RAC-alpha serine/threonine-protein kinase (AKT1) [Cytoplasm]
Activation (+): Insulin secretion; Protein; Insulin (INS); Fatty Acid; Carbohydrate

Linked pathways:
Insulin receptor activation by insulin; GLUT4 activation by AKT; Starch and Sucrose Metabolism (SMP0000058) via D-Glucose; Insulin secretion (SMP0120895)

Proteins:
3-phosphoinositide-dependent protein kinase 1 (PDPK1, O15530); Mitogen-activated protein kinase 1 (MAPK1, P28482); Growth factor receptor-bound protein 2 (GRB2, P62993); Dual specificity mitogen-activated protein kinase kinase 2 (MAP2K2, P36507); Son of sevenless homolog 1 (SOS1, Q07889); GTPase HRas (HRAS, P01112); RAC-alpha serine/threonine-protein kinase (AKT1, P31749); Phosphatidylinositol-4,5-bisphosphate 3-kinase catalytic subunit gamma isoform (PIK3CG, P48736); Insulin (INS, P01308); Solute carrier family 2, facilitated glucose transporter member 4 (SLC2A4, P14672); Dual specificity mitogen-activated protein kinase kinase 1 (MAP2K1, Q02750); Insulin receptor substrate 2 (IRS2, Q9Y4H2); SHC-transforming protein 1 (SHC1, P29353); Phosphoinositide 3-kinase regulatory subunit 6 (PIK3R6, Q5UE93); Insulin receptor substrate 1 (IRS1, P35568); RAF proto-oncogene serine/threonine-protein kinase (RAF1, P04049); Forkhead box protein O1 (FOXO1, Q12778); Insulin receptor (INSR, P06213); Mitogen-activated protein kinase 8 (MAPK8, P45983)

Metabolites:
Carbohydrate; D-Glucose; Fatty Acid; Guanosine diphosphate; Guanosine triphosphate; PIP2(16:0/16:0); PIP3(16:0/16:0)

Description:
Insulin is responsible for the regulation of glucose levels in the body. It stimulates the storage of energy and inhibits the breakdown of high energy metabolites. Glycogen and lipid biosynthesis are upregulated, and conversely, glycogen and fatty acid metabolism are down-regulated. Insulin also modulates transcription and translation. Binding of insulin to the insulin receptor (IR) results in the activation of its tyrosine kinase activity leading to IR autophosphorylation. IR then phosphorylates several substrates that lead to the activation of an intracellular signalling cascade. IR activation leads to the activation of H-Ras, MAPK1-3, and PI3-kinase pathways. The activation of these pathways leads to modulation of key proteins in glycogen metabolism/lipid metabolism and transcription/translation.

References:
PMID 16545079, PMID 21668983, PMID 20638297, PMID 2656669, PMID 1397719, PMID 16625196, PMID 7624799, PMID 12853948, PMID 12690205, PMID 6298635, PMID 6844927, PMID 6087347, PMID 2859121

Pathway: Insulin Signalling (SMP0000391, PW000454)